G cgb00030 in Corynebacterium glutamicum ATCC 13032
Subsystem of iCBG21FR (BioModels MODEL2102050001), a genome-scale metabolic model of Corynebacterium glutamicum ATCC 13032. It holds 13 reactions and 16 genes.

- D-Fructose 1,6-bisphosphate ⇌ Glyceraldehyde 3-phosphate + Dihydroxyacetone phosphate in the cytosol. Fructose-bisphosphate aldolase (EC 4.1.2.13), encoded by lcl_NC_006958_1_prot_WP_011015363_1_2644.
- Glyceraldehyde 3-phosphate + Sedoheptulose 7-phosphate ⇌ D-Fructose 6-phosphate + D-Erythrose 4-phosphate in the cytosol. Transaldolase (EC 2.2.1.2), encoded by lcl_NC_006958_1_prot_WP_003856053_1_1530.
- D-Glucose 6-phosphate ⇌ D-Fructose 6-phosphate in the cytosol. Glucose-6-phosphate isomerase (EC 5.3.1.9), encoded by lcl_NC_006958_1_prot_WP_011013928_1_827.
- H2O + D-Fructose 1,6-bisphosphate → D-Fructose 6-phosphate + Phosphate in the cytosol. Fructose-bisphosphatase (EC 3.1.3.11), encoded by lcl_NC_006958_1_prot_WP_003856830_1_987 or lcl_NC_006958_1_prot_WP_011013898_1_776.
- ATP + D-Gluconate → 6-Phospho-D-gluconate + H+ + ADP in the cytosol. Gluconokinase (EC 2.7.1.12), encoded by lcl_NC_006958_1_prot_WP_011015160_1_2364 or lcl_NC_006958_1_prot_WP_011015563_1_2876.
- 6-Phospho-D-gluconate + NADP+ → D-Ribulose 5-phosphate + CO2 + NADPH in the cytosol. Phosphogluconate dehydrogenase (EC 1.1.1.351, 1.1.1.44), encoded by lcl_NC_006958_1_prot_WP_003863756_1_1411.
- D-Ribulose 5-phosphate ⇌ D-Xylulose 5-phosphate in the cytosol. Ribulose 5-phosphate 3-epimerase (EC 5.1.3.1), encoded by lcl_NC_006958_1_prot_WP_011014472_1_1553.
- Alpha-D-Ribose 5-phosphate ⇌ D-Ribulose 5-phosphate in the cytosol. Ribose-5-phosphate isomerase (EC 5.3.1.6), encoded by lcl_NC_006958_1_prot_WP_003859211_1_2302.
- D-Glucose 1-phosphate ⇌ D-Glucose 6-phosphate in the cytosol. Phosphoglucomutase (EC 5.4.2.5, 5.4.2.8, 5.4.2.2), encoded by lcl_NC_006958_1_prot_WP_011014410_1_1465 or lcl_NC_006958_1_prot_WP_011015199_1_2420.
- D-Glucose 6-phosphate + NADP+ ⇌ 6-phospho-D-glucono-1,5-lactone + H+ + NADPH in the cytosol. Glucose 6-phosphate dehydrogenase (EC 1.1.1.363, 1.1.1.49), encoded by lcl_NC_006958_1_prot_WP_011014457_1_1531.
- 6-phospho-D-glucono-1,5-lactone + H2O → 6-Phospho-D-gluconate + H+ in the cytosol. 6-phosphogluconolactonase (EC 3.1.1.31), encoded by lcl_NC_006958_1_prot_WP_003862263_1_1533.
- ATP + D-Ribose → Alpha-D-Ribose 5-phosphate + H+ + ADP in the cytosol. Ribokinase (EC 2.7.1.15), encoded by lcl_NC_006958_1_prot_WP_011014310_1_1326.
- ATP + Alpha-D-Ribose 5-phosphate ⇌ 5-Phospho-alpha-D-ribose 1-diphosphate + AMP + H+ in the cytosol. Phosphoribosylpyrophosphate synthetase (EC 2.7.6.1), encoded by lcl_NC_006958_1_prot_WP_003860060_1_916.